Ifit1: innate immunity interactions
Curated in InnateDB. Organism: Mus musculus.

- Complex of 3 interactors (transcriptional regulation). chromatin immunoprecipitation assays, macrophage, PMID 16143103
- Complex of 4 interactors (physical association; Ifit1 dna). chromatin immunoprecipitation assay, fibroblast, embryonic fibroblast cell line, PMID 24413774
- Complex of 4 interactors (transcriptional regulation; Rela as stimulator, Crebbp as stimulator). chromatin immunoprecipitation assays, macrophage, PMID 16143103
- Ifit1 interacts with Cdk9 (physical association; Ifit1 dna). chromatin immunoprecipitation assay, fibroblast, embryonic fibroblast cell line, PMID 23596302
- Ifit1 interacts with Irf3 (physical association; Ifit1 dna). chromatin immunoprecipitation assay, fibroblast, embryonic fibroblast cell line, PMID 23596302
- Ifit1 physically interacts with Eif3c (physical interaction). anti bait coimmunoprecipitation, PMID 15561726